Pathway figure: Type I, type II, and type III interferon signaling and IFN‐I pathway‐related inhibitors
Paper: Sjögren's Syndrome: Epidemiology, Classification Criteria, Molecular Pathogenesis, Diagnosis, and Treatment. Ying Hu, et al. MedComm (2020). 2025 Jul;6(7). PMC12246557, F5
Text mining of the figure suggests these Homo sapiens genes: JAK1, TYK2, STAT1, IRF9, STAT2, JAK2

Caption: Type I, type II, and type III interferon signaling and IFN‐I pathway‐related inhibitors. Type I, type III, and type II interferons activate different typical signaling pathways leading to downstream induction of interferon‐sensitive response element (ISRE)‐driven and IFN‐γ‐activation site (GAS)‐driven target genes. IFN‐I binds the IFNAR receptor complex (composed of IFNAR1 and IFNAR2); type II interferon binds the IFNGR receptor complex (IFNGR1 and IFNGR2); and type III interferon binding IFNLR receptor complex (composed of INFLR1 and IL‐10Rβ). Binding of interferons to specific receptors results in activation of the Janus kinase (JAK)‐signal transducer and activator of transcription (STAT) pathway. Transcriptional activation of the IFN‐I signaling pathway requires that STAT dimers bind interferon regulatory factors (IRFs), that is, IRF9, translocated into the nucleus, where they bind to interferon signaling genes (IFGs) promoters on the ISREs or GASs, and binding to these promoter elements leads to the transcription of hundreds of IFGs
